CCN3 (nephroblastoma overexpressed gene)
Signalling relations curated in SPIKE. Organism: Homo sapiens.

- Interacts with: FBLN1 (IP) [PMID 16713569]; INS (IP) [PMID 16189514]; NOTCH1 (IP) [PMID 12050162, 16713569]; IGF2 (IP) [PMID 16189514]